Curated chemical-gene interactions, Comparative Toxicogenomics Database
Organism: Rattus norvegicus

Interactions in context:
- [Silver analog co-treated with the compound] results in decreased expression of ATP5MC2 mRNA (PMID 25194297)
- [Silver analog co-treated with the compound] results in decreased expression of BOLA3 mRNA (PMID 25194297)
- [Silver analog co-treated with the compound] results in increased expression of COL8A1 mRNA (PMID 25194297)
- [Silver analog co-treated with the compound] results in decreased expression of COX17 mRNA (PMID 25194297)
- [Silver analog co-treated with the compound] results in increased expression of CYP1A1 mRNA (PMID 25194297)
- [Silver analog co-treated with the compound] results in decreased expression of DAD1 mRNA (PMID 25194297)
- [Silver analog co-treated with the compound] results in decreased expression of GBP2 mRNA (PMID 25194297)
- [Silver analog co-treated with the compound] results in increased expression of HMOX1 mRNA (PMID 25194297)
- [Silver analog co-treated with the compound] results in decreased expression of IFI47 mRNA (PMID 25194297)
- [Silver analog co-treated with the compound] results in decreased expression of IFIT3 mRNA (PMID 25194297)
- [Silver analog co-treated with the compound] results in increased expression of LIMS1 mRNA (PMID 25194297)
- [Silver analog co-treated with the compound] results in decreased expression of LMNB2 mRNA (PMID 25194297)
- [Silver analog co-treated with the compound] affects the expression of MT1A mRNA (PMID 25194297)
- [Silver analog co-treated with the compound] results in increased expression of NFIX mRNA (PMID 25194297)
- [Silver analog co-treated with the compound] results in increased expression of NQO1 mRNA (PMID 25194297)
- [Silver analog co-treated with the compound] results in decreased expression of NRM mRNA (PMID 25194297)
- [Silver analog co-treated with the compound] results in decreased expression of NUAK2 mRNA (PMID 25194297)
- [Silver analog co-treated with the compound] results in decreased expression of PRPF38B mRNA (PMID 25194297)
- [Silver analog co-treated with the compound] results in decreased expression of PRR13 mRNA (PMID 25194297)
- [Silver analog co-treated with the compound] results in decreased expression of PSENEN mRNA (PMID 25194297)
- [Silver analog co-treated with the compound] results in increased expression of PTGS2 mRNA (PMID 25194297)
- [Silver analog co-treated with the compound] results in increased expression of RAB14 mRNA (PMID 25194297)
- [Silver analog co-treated with the compound] results in increased expression of RBM25L1 mRNA (PMID 25194297)
- [Silver analog co-treated with the compound] results in decreased expression of SAMD9L mRNA (PMID 25194297)
- [Silver analog co-treated with the compound] results in decreased expression of SELENOW mRNA (PMID 25194297)
- [Silver analog co-treated with the compound] results in increased expression of SLC5A3 mRNA (PMID 25194297)
- [Silver analog co-treated with the compound] results in decreased expression of SPARC mRNA (PMID 25194297)
- [Silver analog co-treated with the compound] results in decreased expression of STAT2 mRNA (PMID 25194297)
- [Silver analog co-treated with the compound] results in increased expression of SV2B mRNA (PMID 25194297)
- [Silver analog co-treated with the compound] results in increased expression of TIPARP mRNA (PMID 25194297)
- [Silver analog co-treated with the compound] results in increased expression of TMTC3 mRNA (PMID 25194297)
- [Silver analog co-treated with the compound] results in decreased expression of TRAPPC1 mRNA (PMID 25194297)
- [Silver analog co-treated with the compound] results in increased expression of WDFY1 mRNA (PMID 25194297)
- [Silver analog co-treated with the compound] results in increased expression of ZFHX3 mRNA (PMID 25194297)

Compound: Povidone (MeSH D011205)
